HOXD13 (homeobox D13)
Homo sapiens, CollecTRI

Content: signed transcription factor to target gene interactions collected from curated and text-mined resources

Activated targets (5):
- DACH1 (dachshund family transcription factor 1): Pavlidis2021; PMID 18407260
- FBN1 (fibrillin 1): ExTRI, Pavlidis2021; PMID 18407260
- HAND2 (heart and neural crest derivatives expressed 2): Pavlidis2021; PMID 18407260
- EPHA7 (EPH receptor A7): ExTRI, SIGNOR; PMID 16314414
- BMP4 (bone morphogenetic protein 4): ExTRI, GEREDB; PMID 12771139, 18407260

Repressed targets (5):
- BARX1 (BARX homeobox 1): Pavlidis2021; PMID 18407260
- EPHA3 (EPH receptor A3): GEREDB; PMID 19168674
- EPHA4 (EPH receptor A4): GEREDB; PMID 19168674
- SALL1 (spalt like transcription factor 1): GEREDB; PMID 19168674
- SALL3 (spalt like transcription factor 3): GEREDB; PMID 19168674

Targets with no sign in the literature, counted as activated by default (11):
- HOXD13 (homeobox D13): ExTRI; PMID 19060004
- IL6 (interleukin 6): ExTRI; PMID 19136380
- SFRP1 (secreted frizzled related protein 1): ExTRI; PMID 18407260
- NGEF (neuronal guanine nucleotide exchange factor): ExTRI; PMID 15733672
- HOXA13 (homeobox A13): ExTRI; PMID 15733672
- CASP8AP2 (caspase 8 associated protein 2): ExTRI; PMID 15733672
- BMP2 (bone morphogenetic protein 2): ExTRI; PMID 18407260
- EMX2 (empty spiracles homeobox 2): ExTRI; PMID 18407260
- CYP1A1 (cytochrome P450 family 1 subfamily A member 1): ExTRI; PMID 16601081
- FHL1 (four and a half LIM domains 1): ExTRI, GEREDB, TRRUST; PMID 18758158
- H1-6 (H1.6 linker histone, cluster member): ExTRI; PMID 12210738, 14743396, 15526285, 21636736
